Ortholog: UPF0716 protein FxsA
KEGG ortholog K07113
Symbol: fxsA

## Functional classification
  KEGG Orthology (KO) > Not Included in Pathway or Brite > Poorly characterized > General function prediction only

## Genes in model organisms
  Escherichia coli K-12 MG1655: fxsA
  Bacillus subtilis subsp. subtilis 168: fxsA
  Mycobacterium tuberculosis H37Rv: fxsA
  Pseudomonas aeruginosa PAO1: PA4387

## Cross-references
  COG: COG3030
